L-tryptophan biosynthesis in Campylobacter fetus subsp. fetus (strain 82-40)

Class: Amino-acid biosynthesis

Sub-pathway: L-tryptophan from chorismate
Step 4 of 5: Indole-3-glycerol phosphate synthase, gene trpC (CFF8240_0640), UniProt A0RNN3, EC 4.1.1.48
  1-(2-carboxyphenylamino)-1-deoxy-D-ribulose 5-phosphate + H(+) = (1S,2R)-1-C-(indol-3-yl)glycerol 3-phosphate + CO2 + H2O [RHEA:23476]
  Evidence for the pathway: by sequence model
